A KEGG ortholog group

## Functional classification
  KEGG Orthology (KO) > Not Included in Pathway or Brite > Unclassified: metabolism > Enzymes with EC numbers

This ortholog is cyclic GMP-AMP synthase.
KEGG ortholog K25555
Symbol: dncV
EC: 2.7.7.-

## Cross-references
  GO: 0140701

## References
  Davies BW et al. Coordinated regulation of accessory genetic elements produces cyclic di-nucleotides for V. cholerae virulence. Cell 149:358-70 (2012) PMID:22500802
  Whiteley AT et al. Bacterial cGAS-like enzymes synthesize diverse nucleotide signals. Nature 567:194-199 (2019) PMID:30787435
